Organism: Homo sapiens

Regulation collected from pathway and interaction resources:
EGFR (Epidermal growth factor receptor) acts on [this gene product] [DOMINO, HINT, IntAct, Lit-BM-17, PhosphoPoint, SPIKE; PMID 16273093, 24658140, 25402006, 31980649]
AR (Androgen receptor) regulates transcription of [this gene product] [HTRIdb; PMID 20610535]
FOXP3 (Forkhead box protein P3) regulates transcription of [this gene product] [HTRIdb; PMID 20554955]
hsa-miR-30a-3p targets the mRNA of [this gene product] [miRTarBase; PMID 34182542]
Binding partners, no direction known: APLP2 [HINT, HPRD, IntAct, SPIKE; PMID 33961781, 8855266, 16189514]; APP [BioGRID, HINT, HPRD, IntAct, Lit-BM-17, SPIKE; PMID 14527950, 33961781, 35914814, 8855266, 31413325, 26186194, 16189514]

Intercellular roles and location: intracellular

Target: APBB2
Identifier: Q92870
Protein name: Amyloid beta precursor protein binding family B member 2